ABBV-744
Homo sapiens, Comparative Toxicogenomics Database, MeSH C000706695

ABBV-744 results in decreased expression of protein:
- BCL2, BCL2L1, CCND1, CDK2, CDK4, MKI67, SQSTM1 (PMID 37769529)

ABBV-744 results in increased phosphorylation of protein:
- ATM, ATR, MAPK1, MAPK3, MAPK8 (PMID 37769529)

ABBV-744 results in decreased phosphorylation of protein:
- AKT1, EIF4EBP1, MTOR, RPS6 (PMID 37769529)

ABBV-744 results in increased expression of protein:
- BAX, CYCS, H2AX, HSPA5 (PMID 37769529)

ABBV-744 results in increased cleavage of protein:
- CASP3, PARP1 (PMID 37769529)

ABBV-744 results in decreased expression of mRNA:
- CCND1 (PMID 37769529)

ABBV-744 results in increased lipidation of protein:
- MAP1LC3B (PMID 37769529)

Interactions in context:
- Acetylcysteine inhibits the reaction [ABBV-744 results in increased cleavage of CASP3 protein] (PMID 37769529)
- 3-methyladenine inhibits the reaction [ABBV-744 results in increased expression of and results in increased lipidation of MAP1LC3B protein] (PMID 37769529)
- ABBV-744 results in increased expression of and results in increased lipidation of MAP1LC3B protein (PMID 37769529)
- Chloroquine promotes the reaction [ABBV-744 results in increased expression of and results in increased lipidation of MAP1LC3B protein] (PMID 37769529)
- Chloroquine promotes the reaction [ABBV-744 results in increased lipidation of MAP1LC3B protein] (PMID 37769529)
- [ABBV-744 co-treated with OSI 027] results in increased phosphorylation of MLKL protein (PMID 35472745)
- Acetylcysteine inhibits the reaction [ABBV-744 results in increased cleavage of PARP1 protein] (PMID 37769529)
- [ABBV-744 co-treated with OSI 027] results in increased phosphorylation of RIPK3 protein (PMID 35472745)
- 3-methyladenine inhibits the reaction [ABBV-744 results in decreased expression of SQSTM1 protein] (PMID 37769529)
- Chloroquine inhibits the reaction [ABBV-744 results in decreased expression of SQSTM1 protein] (PMID 37769529)

Effects on cell and tissue processes:
- ABBV-744 results in increased apoptotic process, in Stomach, Cell Line, Tumor (PMID 37769529)
- Chloroquine promotes the reaction [ABBV-744 results in increased apoptotic process], in Stomach, Cell Line, Tumor (PMID 37769529)
- ABBV-744 affects ATP metabolic process, in Stomach, Cell Line, Tumor (PMID 37769529)
- [ABBV-744 affects ATP metabolic process] which results in decreased abundance of Adenosine Triphosphate, in Stomach, Cell Line, Tumor (PMID 37769529)
- [ABBV-744 co-treated with Chloroquine] results in increased autolysosome, in Stomach, Cell Line, Tumor (PMID 37769529)
- ABBV-744 results in increased autolysosome, in Stomach, Cell Line, Tumor (PMID 37769529)
- [ABBV-744 co-treated with Chloroquine] results in increased autophagosome, in Stomach, Cell Line, Tumor (PMID 37769529)
- ABBV-744 results in increased autophagosome-lysosome fusion, in Stomach, Cell Line, Tumor (PMID 37769529)
- ABBV-744 results in decreased cell population proliferation, in Stomach, Cell Line, Tumor (PMID 37769529)
- ABBV-744 results in decreased cellular metabolic process, in Stomach, Cell Line, Tumor (PMID 37769529)
- ABBV-744 results in decreased cellular metabolic process, in Stomach, Tumor Cells, Cultured, Organoids (PMID 37769529)
- ABBV-744 results in decreased cellular metabolic process, in Muscles, Cell Line, Tumor (PMID 35472745)
- Acetylcysteine inhibits the reaction [ABBV-744 results in decreased cellular metabolic process], in Stomach, Cell Line, Tumor (PMID 37769529)
- benzyloxycarbonylvalyl-alanyl-aspartyl fluoromethyl ketone inhibits the reaction [ABBV-744 results in decreased cellular metabolic process], in Stomach, Cell Line, Tumor (PMID 37769529)
- [OSI 027 co-treated with ABBV-744] results in decreased cellular metabolic process, in Muscles, Cell Line, Tumor (PMID 35472745)
- ABBV-744 results in increased DNA catabolic process, endonucleolytic, in Stomach, Cell Line, Tumor (PMID 37769529)
- [ABBV-744 affects regulation of mitochondrial membrane potential] which results in increased membrane depolarization, in Stomach, Cell Line, Tumor, Mitochondria (PMID 37769529)
- ABBV-744 results in increased membrane depolarization, in Stomach, Cell Line, Tumor, Mitochondria (PMID 37769529)
- Acetylcysteine inhibits the reaction [[ABBV-744 affects regulation of mitochondrial membrane potential] which results in increased membrane depolarization], in Stomach, Cell Line, Tumor, Mitochondria (PMID 37769529)
- ABBV-744 affects mitotic cell cycle process, in Stomach, Cell Line, Tumor (PMID 37769529)
- [ABBV-744 affects mitotic cell cycle process] which results in increased mitotic G1 phase, in Stomach, Cell Line, Tumor (PMID 37769529)
- ABBV-744 affects reactive oxygen species metabolic process, in Stomach, Cell Line, Tumor (PMID 37769529)
- [ABBV-744 affects reactive oxygen species metabolic process] which results in increased abundance of Reactive Oxygen Species, in Stomach, Cell Line, Tumor (PMID 37769529)
- Acetylcysteine inhibits the reaction [[ABBV-744 affects reactive oxygen species metabolic process] which results in increased abundance of Reactive Oxygen Species], in Stomach, Cell Line, Tumor (PMID 37769529)
- ABBV-744 affects regulation of mitochondrial membrane potential, in Stomach, Cell Line, Tumor, Mitochondria (PMID 37769529)
- ABBV-744 results in increased release of cytochrome c from mitochondria, in Stomach, Cell Line, Tumor, Mitochondria (PMID 37769529)
